Organism: Homo sapiens
Category: Metabolite Pathway / Drug Metabolism

Description
Quinapril (trade name: Accupril) belongs to the class of drugs known as angiotensin-converting enzyme (ACE) inhibitors and is used primarily to lower high blood pressure (hypertension). This drug can also be used in the treatment of congestive heart failure and type II diabetes. Quinapril is a prodrug which, following oral administration, undergoes biotransformation in vivo into its active form quinaprilat via cleavage of its ester group by the liver. Angiotensin-converting enzyme (ACE) is a component of the body's renin–angiotensin–aldosterone system (RAAS) and cleaves inactive angiotensin I into the active vasoconstrictor angiotensin II. ACE (or kininase II) also degrades the potent vasodilator bradykinin. Consequently, ACE inhibitors decrease angiotensin II concentrations and increase bradykinin concentrations resulting in blood vessel dilation and thereby lowering blood pressure.

Reactions and transport
1. Quinapril => Quinaprilat
2. Transport: Quinaprilat => Quinaprilat

Regulation
Inhibition (-): Quinaprilat; Angiotensin-converting enzyme inhibition; Angiotensin-converting enzyme (ACE)

Linked pathways
Angiotensin-converting enzyme inhibition

Proteins
Angiotensin-converting enzyme (ACE, P12821)

Metabolites
Quinapril; Quinaprilat

References
PMID 2189617, PMID 1649623, PMID 10769174, PMID 10969042

Pathway: Quinapril Metabolism Pathway (SMP0000596, PW000572)